MNXR154062: 5-Hydroxy-L-Tryptophan Secretion via Secretory Vesicle (ATP Driven)

Reaction: H(+) [side 1] + ADP [side 1] + 5-hydroxytryptophan [side 2] + phosphate [side 1] = ATP [side 1] + 5-hydroxytryptophan [side 1] + H2O [side 1]
Mass and charge balanced. Transport between compartments.
Compounds:
- H(+) (MNXM1; mnx:PROTON), H, charge 1, SMILES [H+]
- ADP (MNXM40333; chebi:456216), C10H12N5O10P2, charge -3, SMILES NC1=NC=NC2=C1N=CN2[C@@H]1O[C@H](COP(=O)([O-])OP(=O)([O-])[O-])[C@@H](O)[C@H]1O
- 5-hydroxytryptophan (MNXM730545; chebi:28171), C11H12N2O3, charge 0, SMILES NC(CC1=CNC2=C1C=C(O)C=C2)C(=O)O
- phosphate (MNXM9; chebi:43474), HO4P, charge -2, SMILES [H]OP(=O)([O-])[O-]
- ATP (MNXM3; chebi:30616), C10H12N5O13P3, charge -4, SMILES NC1=NC=NC2=C1N=CN2[C@@H]1O[C@H](COP(=O)([O-])OP(=O)([O-])OP(=O)([O-])[O-])[C@@H](O)[C@H]1O
- H2O (WATER; mnx:WATER), H2O, charge 0, SMILES [H]O[H]

The same reaction in each source database:
- BiGG 5HTRPVESSEC_1 (5-Hydroxy-L-Tryptophan Secretion via Secretory Vesicle (ATP Driven)): ADP C10H12N5O10P2 [cytosol] + H+ [cytosol] + Phosphate [cytosol] + 5-Hydroxy-L-tryptophan [extracellular] = ATP C10H12N5O13P3 [cytosol] + H2O H2O [cytosol] + 5-Hydroxy-L-tryptophan [cytosol]
